A drug

## Properties
  Component: Technetium Tc 99m pyrophosphate, Sodium pyrophosphate

## Efficacy
  Diagnostic (cardiac disorder, bone disorder), Radioactive agent

The drug described above: Sodium pyrophosphate and technetium (99mTc) pyrophosphate
KEGG drug D08765
Also called: Techne pyrophosphate (TN)

## Classification
  Anatomical Therapeutic Chemical (ATC) classification > V VARIOUS > V09 DIAGNOSTIC RADIOPHARMACEUTICALS > V09B SKELETON > V09BA Technetium (99mTc) compounds > V09BA03 Technetium (99mTc) pyrophosphate
  Therapeutic category of drugs in Japan > 4  Agents affecting cellular function > 43  Radioactive drugs > 430  Radioactive drugs > 4300  Radioactive drugs

## Comment
  Therapeutic category: 4300
  ATC code: V09BA03
  Chemical structure group: DG01191
  Product (DG01191): D06045<US> D08765<JP>

## Cross-references
  PubChem: 96025448
